putrescine degradation IV

Source: MetaCyc pathway diagram

Processes:
1. H2O + putrescine + O2 => hydrogen peroxide + 4-aminobutanal + ammonium
   catalysed by: copper-containing amine oxidase [extracellular region] (needs or is activated by Cu2+ [extracellular region], a quinone [extracellular region]) (inhibited by phenylhydrazine [extracellular region]); Puo (needs or is activated by FAD) (inhibited by hydroxylamine, p-chloromercuribenzoate, cadaverine, iproniazid); at4g14940 [nucleus] (inhibited by semicarbazide [nucleus])
2. H2O + 4-aminobutanal + NAD+ => 2 H+ + 4-aminobutanoate + NADH
   catalysed by: guanidinobutyraldehyde dehydrogenase / aminobutyraldehyde dehydrogenase; 4-trimethylaminobutyraldehyde dehydrogenase; betaine aldehyde / aminoaldehyde dehydrogenase [peroxisome]; KauB; PatD; PuuC
3. 4-aminobutanal => 1-pyrroline + H2O

Identifier: PWY-2
